Organism: Homo sapiens
Source: CORUM
Cell line: in vitro
Purification: two hybrid; gst pull down
Reference: PMID 16239304

Subunits (2):
- HELZ2 (helicase with zinc finger 2): 3'-5' exoribonuclease HELZ2
- PPARG (peroxisome proliferator activated receptor gamma): Peroxisome proliferator-activated receptor gamma

Complex: HELZ2-PPARG complex
Both isoforms of HELZ2 (PDIP1alpha and PDIP1beta) enhance PPARG-mediated transactivation similarly. siPDIP1, but not control siRNA, attenuates ligand-dependent activation by PPARG.
Synonyms: PDIP1-PPARG complex
Functions: nucleus; cellular response to hormone stimulus; positive regulation of DNA-templated transcription
Drugs: Using luciferase reporter gene experiments in CV-1 cells, it was shown that troglitazone increases the activity of the HELZ2-PPARG complex (PMID: 16239304).
